Quercetin (part 2 of 11)
Rattus norvegicus, Comparative Toxicogenomics Database, MeSH D011794

- Quercetin inhibits the reaction [Warfarin results in increased expression of BGLAP mRNA] (PMID 23223575)
- SB 203580 inhibits the reaction [Quercetin results in increased expression of BGLAP protein] (PMID 26136938)
- Quercetin inhibits the reaction [Doxorubicin results in increased expression of BID protein] (PMID 24902966)
- Quercetin inhibits the reaction [estradiol 3-benzoate results in increased expression of BID protein] (PMID 24316378)
- Quercetin inhibits the reaction [Monocrotaline results in increased expression of BIRC5 mRNA] (PMID 25460361)
- Quercetin inhibits the reaction [Oxygen deficiency results in increased expression of BLM mRNA] (PMID 26476374)
- BMI1 protein results in increased susceptibility to Quercetin (PMID 24902966)
- Quercetin inhibits the reaction [Doxorubicin results in decreased expression of BMI1 protein] (PMID 24902966)
- 2-(2-amino-3-methoxyphenyl)-4H-1-benzopyran-4-one inhibits the reaction [Quercetin results in increased expression of BMP2 mRNA] (PMID 26053266, 26136938)
- 4-(4-fluorophenyl)-2-(4-hydroxyphenyl)-5-(4-pyridyl)imidazole inhibits the reaction [Quercetin results in increased expression of BMP2 mRNA] (PMID 26053266)
- Quercetin inhibits the reaction [Oxygen deficiency results in increased expression of BMP2 mRNA] (PMID 26476374)
- SB 203580 inhibits the reaction [Quercetin results in increased expression of BMP2 mRNA] (PMID 26136938)
- Quercetin inhibits the reaction [Air Pollutants, Occupational results in decreased expression of BMP6 mRNA] (PMID 37467934)
- Quercetin inhibits the reaction [Oxygen deficiency results in increased expression of BRCA2 mRNA] (PMID 26476374)
- Quercetin inhibits the reaction [Chlorodiphenyl (54% Chlorine) results in increased expression of CACNA1D mRNA] (PMID 21472459)
- Quercetin inhibits the reaction [Cadmium Chloride results in decreased phosphorylation of CAMK2A protein] (PMID 37460789)
- Quercetin inhibits the reaction [Isoproterenol results in increased expression of CAPN1 mRNA] (PMID 27527349)
- Quercetin inhibits the reaction [Isoproterenol results in increased expression of CAPN2 mRNA] (PMID 27527349)
- Quercetin inhibits the reaction [Fructose results in increased expression of CASP1 protein] (PMID 22426011)
- Quercetin inhibits the reaction [Fructose results in increased expression of CASP1 protein modified form] (PMID 24491314)
- Quercetin inhibits the reaction [Glucose results in increased expression of CASP1 protein] (PMID 23647015)
- Quercetin inhibits the reaction [Streptozocin results in increased expression of CASP1 mRNA] (PMID 23647015)
- Quercetin inhibits the reaction [Streptozocin results in increased expression of CASP1 protein] (PMID 23647015)
- Quercetin inhibits the reaction [Cadmium Chloride results in increased expression of CASP12 mRNA] (PMID 38071864)
- Quercetin inhibits the reaction [Cadmium results in increased expression of CASP12 mRNA] (PMID 35714484)
- Quercetin inhibits the reaction [Cadmium results in increased expression of CASP12 protein] (PMID 35714484)
- 2-(2-amino-3-methoxyphenyl)-4H-1-benzopyran-4-one inhibits the reaction [Quercetin inhibits the reaction [Hydrogen Peroxide results in increased activity of CASP3 protein]] (PMID 17045724)
- 2-(4-morpholinyl)-8-phenyl-4H-1-benzopyran-4-one inhibits the reaction [Quercetin inhibits the reaction [Hydrogen Peroxide results in increased activity of CASP3 protein]] (PMID 17045724)
- [Quercetin co-treated with Hydrogen Peroxide] results in increased cleavage of CASP3 protein (PMID 27525270)
- [Quercetin co-treated with Tretinoin] results in increased cleavage of CASP3 protein (PMID 25203460)
- Quercetin inhibits the reaction [17-(dimethylaminoethylamino)-17-demethoxygeldanamycin inhibits the reaction [Lipopolysaccharides results in increased activity of CASP3 protein]] (PMID 27224288)
- Quercetin inhibits the reaction [1-Methyl-4-phenylpyridinium results in increased cleavage of and results in increased activity of CASP3 protein] (PMID 19466539)
- Quercetin inhibits the reaction [aluminum lactate results in increased expression of CASP3 protein modified form] (PMID 26944603)
- Quercetin inhibits the reaction [Cadmium Chloride results in increased expression of CASP3 protein] (PMID 27389774)
- Quercetin inhibits the reaction [Cadmium results in increased expression of CASP3 mRNA] (PMID 35714484, 36052148)
- Quercetin inhibits the reaction [Cadmium results in increased expression of CASP3 protein] (PMID 35714484, 36052148)
- Quercetin inhibits the reaction [Cyclophosphamide results in increased expression of and results in increased activity of CASP3 protein] (PMID 37419146)
- Quercetin inhibits the reaction [cypermethrin results in increased expression of CASP3 mRNA] (PMID 35876585)
- Quercetin inhibits the reaction [cypermethrin results in increased expression of CASP3 protein] (PMID 35876585)
- Quercetin inhibits the reaction [[Dietary Carbohydrates co-treated with Dietary Fats] results in decreased cleavage of CASP3 protein] (PMID 22535755)
- Quercetin inhibits the reaction [[Dithionite co-treated with Glucose deficiency] results in increased expression of CASP3 protein] (PMID 21803128)
- Quercetin inhibits the reaction [Doxorubicin results in decreased expression of CASP3 mRNA] (PMID 32810592)
- Quercetin inhibits the reaction [Doxorubicin results in increased activity of CASP3 protein] (PMID 30636491)
- Quercetin inhibits the reaction [Doxorubicin results in increased expression of CASP3 protein] (PMID 25411067)
- Quercetin inhibits the reaction [Doxorubicin results in increased expression of CASP3 protein modified form] (PMID 24902966)
- Quercetin inhibits the reaction [estradiol 3-benzoate results in increased expression of and results in increased activity of CASP3 protein] (PMID 24316378)
- Quercetin inhibits the reaction [Fenitrothion results in increased expression of CASP3 mRNA] (PMID 32034696)
- Quercetin inhibits the reaction [Fenitrothion results in increased expression of CASP3 protein] (PMID 32034696, 33439051)
- Quercetin inhibits the reaction [Glucose results in increased cleavage of CASP3 protein] (PMID 22524206)
- Quercetin inhibits the reaction [Glucose results in increased expression of CASP3 mRNA] (PMID 23770986)
- Quercetin inhibits the reaction [Glucose results in increased expression of CASP3 protein modified form] (PMID 23770986)
- Quercetin inhibits the reaction [Hydrogen Peroxide results in increased activity of CASP3 protein] (PMID 16647178, 17045724)
- Quercetin inhibits the reaction [Hydrogen Peroxide results in increased cleavage of and results in increased activity of CASP3 protein] (PMID 14505808)
- Quercetin inhibits the reaction [Levetiracetam results in increased activity of CASP3 protein] (PMID 37098359)
- Quercetin inhibits the reaction [Lipopolysaccharides results in increased activity of and results in increased cleavage of CASP3 protein] (PMID 22685622)
- Quercetin inhibits the reaction [manganese chloride results in increased activity of CASP3 protein] (PMID 28040552)
- Quercetin inhibits the reaction [Methotrexate results in increased expression of CASP3 protein] (PMID 39988050)
- Quercetin inhibits the reaction [[Oxygen deficiency co-treated with Glucose deficiency] results in increased expression of CASP3 protein] (PMID 23758074)
- Quercetin inhibits the reaction [[Petroleum results in increased abundance of Volatile Organic Compounds] which results in increased expression of CASP3 mRNA] (PMID 38387710)
- Quercetin inhibits the reaction [[TNF protein co-treated with IL1B protein co-treated with IFNG protein] results in increased expression of CASP3 protein] (PMID 23138875)
- Quercetin inhibits the reaction [triptolide results in increased activity of CASP3 protein] (PMID 26277538)
- Quercetin inhibits the reaction [Vincristine results in increased expression of CASP3 mRNA] (PMID 33038355)
- Quercetin inhibits the reaction [Vincristine results in increased expression of CASP3 protein] (PMID 33038355)
- Quercetin inhibits the reaction [[Xanthine co-treated with XDH protein] results in increased cleavage of CASP3 protein] (PMID 26374991)
- YWHAG protein promotes the reaction [Quercetin inhibits the reaction [Doxorubicin results in increased activity of CASP3 protein]] (PMID 30636491)
- Quercetin inhibits the reaction [Chlorpyrifos results in increased expression of CASP8 protein] (PMID 30990955)
- Quercetin inhibits the reaction [estradiol 3-benzoate results in increased expression of and results in increased activity of CASP8 protein] (PMID 24316378)
- Quercetin inhibits the reaction [estradiol 3-benzoate results in increased expression of CASP8 mRNA] (PMID 24316378)
- Quercetin inhibits the reaction [Hydrogen Peroxide results in increased activity of CASP8 protein] (PMID 16647178)
- Quercetin inhibits the reaction [Hydrogen Peroxide results in increased expression of CASP8 protein] (PMID 27525270)
- Quercetin inhibits the reaction [Oxygen deficiency results in increased expression of CASP8AP2 mRNA] (PMID 26476374)
- Quercetin inhibits the reaction [Cadmium results in increased expression of CASP9 mRNA] (PMID 36052148)
- Quercetin inhibits the reaction [Cadmium results in increased expression of CASP9 protein] (PMID 36052148)
- Quercetin inhibits the reaction [Chlorodiphenyl (54% Chlorine) results in increased expression of CASP9 mRNA] (PMID 23281070)
- Quercetin inhibits the reaction [Chlorpyrifos results in increased expression of CASP9 protein] (PMID 30990955)
- Quercetin inhibits the reaction [estradiol 3-benzoate results in increased expression of and results in increased activity of CASP9 protein] (PMID 24316378)
- Quercetin inhibits the reaction [estradiol 3-benzoate results in increased expression of CASP9 mRNA] (PMID 24316378)
- Quercetin inhibits the reaction [Fenitrothion results in increased expression of CASP9 mRNA] (PMID 33439051)
- Quercetin inhibits the reaction [Hydrogen Peroxide results in increased activity of CASP9 protein] (PMID 14505808, 16647178)
- Quercetin inhibits the reaction [triptolide results in increased activity of CASP9 protein] (PMID 26277538)
- Atenolol promotes the reaction [Quercetin inhibits the reaction [Isoproterenol results in decreased activity of CAT protein]] (PMID 22391854)
- [Chitosan analog co-treated with Quercetin] inhibits the reaction [ochratoxin A results in decreased activity of CAT protein] (PMID 27923682)
- Polylactic Acid-Polyglycolic Acid Copolymer promotes the reaction [Quercetin inhibits the reaction [Chlorpyrifos results in decreased activity of CAT protein]] (PMID 29667781)
- [quercetin 3-O-glucuronide co-treated with 3-methylquercetin co-treated with Quercetin] results in increased expression of CAT mRNA (PMID 25716194)
- [quercetin 3-O-glucuronide co-treated with 3-methylquercetin co-treated with Quercetin] results in increased expression of CAT protein (PMID 25716194)
- Quercetin analog inhibits the reaction [Rotenone results in increased expression of CAT mRNA] (PMID 17079513)
- Quercetin analog inhibits the reaction [sodium arsenite results in decreased activity of CAT protein] (PMID 20371363)
- [Quercetin binds to cadmium telluride analog] inhibits the reaction [Freund's Adjuvant results in decreased activity of CAT protein] (PMID 23994749)
- [Quercetin co-treated with coenzyme Q10] inhibits the reaction [Streptozocin results in increased activity of CAT protein] (PMID 12242689)
- [Quercetin co-treated with Streptozocin] results in increased activity of CAT protein (PMID 11424224)
- Quercetin inhibits the reaction [Cadmium Chloride results in decreased activity of CAT protein] (PMID 22356231)
- Quercetin inhibits the reaction [Cadmium results in decreased activity of CAT protein] (PMID 23543441, 32347499, 35714484)
- Quercetin inhibits the reaction [Cadmium results in decreased expression of CAT protein] (PMID 19615871)
- Quercetin inhibits the reaction [Carbon Tetrachloride results in decreased activity of CAT protein] (PMID 22989100)
- Quercetin inhibits the reaction [Carbon Tetrachloride results in decreased expression of CAT mRNA] (PMID 22989100)
- Quercetin inhibits the reaction [Carbon Tetrachloride results in increased expression of CAT protein] (PMID 28347707)
- Quercetin inhibits the reaction [Chlorpyrifos results in decreased activity of CAT protein] (PMID 29667781)
- Quercetin inhibits the reaction [Ciprofloxacin results in decreased activity of CAT protein] (PMID 25929518)
- Quercetin inhibits the reaction [Cisplatin results in decreased activity of CAT protein] (PMID 25737657)
- Quercetin inhibits the reaction [Cisplatin results in decreased expression of CAT mRNA] (PMID 25737657)
- Quercetin inhibits the reaction [Cyclophosphamide results in decreased activity of CAT protein] (PMID 34748891, 35906875)
- Quercetin inhibits the reaction [Cyclosporine results in decreased activity of CAT protein] (PMID 17927767)
- Quercetin inhibits the reaction [cypermethrin results in decreased activity of CAT protein] (PMID 35876585)
- Quercetin inhibits the reaction [Dietary Fats results in decreased activity of CAT protein] (PMID 30372826)
- Quercetin inhibits the reaction [Diethylhexyl Phthalate results in decreased activity of CAT protein] (PMID 25882133)
- Quercetin inhibits the reaction [Diethylnitrosamine results in decreased activity of CAT protein] (PMID 19115120)
- Quercetin inhibits the reaction [difenoconazole results in decreased activity of CAT protein] (PMID 28679351)
- Quercetin inhibits the reaction [Doxorubicin results in decreased activity of CAT protein] (PMID 25411067, 30636491)
- Quercetin inhibits the reaction [estradiol 3-benzoate results in decreased expression of CAT protein] (PMID 24316378)
- Quercetin inhibits the reaction [Fenitrothion results in decreased activity of CAT protein] (PMID 33439051)
- Quercetin inhibits the reaction [Fenitrothion results in decreased expression of CAT mRNA] (PMID 26264430)
- Quercetin inhibits the reaction [Fenitrothion results in increased activity of CAT protein] (PMID 32034696)
- Quercetin inhibits the reaction [ferric nitrilotriacetate results in decreased activity of CAT protein] (PMID 15198074)
- Quercetin inhibits the reaction [Food Additives affects the activity of CAT protein] (PMID 16758767)
- Quercetin inhibits the reaction [Freund's Adjuvant results in decreased activity of CAT protein] (PMID 23994749)
- Quercetin inhibits the reaction [Galactose results in increased activity of CAT protein] (PMID 17211565)
- Quercetin inhibits the reaction [Glyphosate results in decreased activity of CAT protein] (PMID 30821249)
- Quercetin inhibits the reaction [Hexachlorocyclohexane results in decreased activity of CAT protein] (PMID 22302394)
- Quercetin inhibits the reaction [Isoproterenol results in decreased activity of CAT protein] (PMID 22391854, 25537132, 27527349)
- Quercetin inhibits the reaction [Levetiracetam results in decreased expression of CAT protein] (PMID 37098359)
- Quercetin inhibits the reaction [lipopolysaccharide, E. coli O26-B6 results in decreased activity of CAT protein] (PMID 25995762)
- Quercetin inhibits the reaction [manganese chloride results in decreased activity of CAT protein] (PMID 28040552)
- Quercetin inhibits the reaction [Petroleum results in decreased activity of CAT protein] (PMID 25046308)
- Quercetin inhibits the reaction [Reserpine results in decreased expression of CAT protein] (PMID 14685008)
- Quercetin inhibits the reaction [Rotenone results in decreased activity of CAT protein] (PMID 35337893)
- Quercetin inhibits the reaction [Rotenone results in increased expression of CAT mRNA] (PMID 17070561)
- Quercetin inhibits the reaction [sodium arsenite results in decreased activity of CAT protein] (PMID 25539033)
- Quercetin inhibits the reaction [[Streptozocin co-treated with Dietary Fats] results in decreased expression of CAT protein] (PMID 34922902)
- Quercetin inhibits the reaction [[Streptozocin co-treated with Niacinamide] results in decreased expression of CAT protein] (PMID 37566541)
- Quercetin inhibits the reaction [Streptozocin results in decreased activity of CAT protein] (PMID 26286521)
- Quercetin inhibits the reaction [Streptozocin results in decreased expression of CAT protein] (PMID 26690102)
- Quercetin inhibits the reaction [Streptozocin results in increased activity of CAT protein] (PMID 16177186)
- Quercetin inhibits the reaction [[Vehicle Emissions results in increased abundance of Particulate Matter] which results in decreased activity of CAT protein] (PMID 34751495)
- Quercetin inhibits the reaction [Vincristine results in decreased activity of CAT protein] (PMID 36808657)
- Quercetin inhibits the reaction [Zinc Oxide analog results in decreased activity of CAT protein] (PMID 27111109)
- Quercetin promotes the reaction [Atenolol inhibits the reaction [Isoproterenol results in decreased activity of CAT protein]] (PMID 22391854)
- Quercetin promotes the reaction [Famotidine inhibits the reaction [Indomethacin results in decreased activity of CAT protein]] (PMID 25926722)
- [Vitamin E co-treated with Quercetin] inhibits the reaction [Cyclosporine results in decreased activity of CAT protein] (PMID 17927767)
- Quercetin inhibits the reaction [Lipopolysaccharides results in increased phosphorylation of CAV1 protein] (PMID 26357463)
- Quercetin inhibits the reaction [8-sulfocholecystokinin octapeptide results in increased activity of CCKAR protein] (PMID 24630973)
- Quercetin inhibits the reaction [IL1B protein results in increased expression of CCL2 mRNA] (PMID 10541287)
- [Quercetin co-treated with Mycophenolic Acid] results in decreased expression of CCL5 mRNA (PMID 10688038)
- Quercetin inhibits the reaction [Carrageenan results in increased expression of CCL5 protein] (PMID 14654164)
- Quercetin inhibits the reaction [Carbon Tetrachloride results in increased expression of CCN2 mRNA] (PMID 22989100)
- Quercetin inhibits the reaction [Isoproterenol results in increased expression of CCN2 mRNA] (PMID 24117263)
- Quercetin inhibits the reaction [Isoproterenol results in increased expression of CCN2 protein] (PMID 24117263)
- Quercetin inhibits the reaction [TGFB1 protein results in increased expression of CCN2 mRNA] (PMID 15573758)
- Quercetin inhibits the reaction [Oxygen deficiency results in increased expression of CCNA2 mRNA] (PMID 26476374)
- Quercetin inhibits the reaction [Oxygen deficiency results in increased expression of CCNB1 protein] (PMID 26476374)
- Quercetin inhibits the reaction [Ethanol results in increased expression of CCND1 protein] (PMID 18506933)
- Quercetin inhibits the reaction [[Methylnitrosourea co-treated with Testosterone] results in increased expression of CCND1 protein] (PMID 25164625)
- Quercetin inhibits the reaction [Oxygen deficiency results in decreased expression of CCND1 protein] (PMID 26476374)
- Quercetin inhibits the reaction [[Warfarin co-treated with Vitamin K] results in increased expression of CCND1 mRNA] (PMID 23117658)
- Quercetin inhibits the reaction [Warfarin results in increased expression of CCND1 mRNA] (PMID 23117658)
- Quercetin inhibits the reaction [[Methylnitrosourea co-treated with Testosterone] results in decreased expression of CDH1 mRNA] (PMID 25164625)
- Quercetin inhibits the reaction [[Methylnitrosourea co-treated with Testosterone] results in decreased expression of CDH1 protein] (PMID 25164625)
- Quercetin inhibits the reaction [[Methylnitrosourea co-treated with Testosterone] results in increased expression of CDH2 mRNA] (PMID 25164625)
- Quercetin inhibits the reaction [[Methylnitrosourea co-treated with Testosterone] results in increased expression of CDH2 protein] (PMID 25164625)
- Quercetin inhibits the reaction [Oxygen deficiency results in increased expression of CDK1 protein] (PMID 26476374)
- Quercetin inhibits the reaction [Doxorubicin results in increased expression of CDKN2A protein] (PMID 24902966)
- Quercetin inhibits the reaction [Doxorubicin results in increased expression of CDKN2A protein alternative form] (PMID 24902966)
- Quercetin inhibits the reaction [Ceruletide results in increased expression of CEBPA mRNA] (PMID 26873426)
- Quercetin inhibits the reaction [[Dietary Fats co-treated with Ceruletide] results in increased expression of CEBPA protein] (PMID 26873426)
- Quercetin inhibits the reaction [[Sincalide co-treated with Palmitic Acid] results in increased expression of CEBPA protein] (PMID 26873426)
- Quercetin inhibits the reaction [Ceruletide results in increased expression of CEBPB mRNA] (PMID 26873426)
- Quercetin inhibits the reaction [[Dietary Fats co-treated with Ceruletide] results in increased expression of CEBPB protein] (PMID 26873426)
- Quercetin inhibits the reaction [[Sincalide co-treated with Palmitic Acid] results in increased expression of CEBPB protein] (PMID 26873426)
- Quercetin promotes the reaction [Dexamethasone results in increased expression of CEBPB protein] (PMID 20501703)
- Quercetin inhibits the reaction [Cadmium Chloride results in decreased expression of CHAT mRNA] (PMID 27389774)
- Quercetin inhibits the reaction [Cadmium Chloride results in decreased expression of CHAT protein] (PMID 27389774)
- Quercetin inhibits the reaction [Cadmium Chloride results in decreased expression of CHRM1 mRNA] (PMID 27389774)
- Quercetin inhibits the reaction [Cadmium Chloride results in decreased expression of CHRM2 mRNA] (PMID 27389774)
- Quercetin inhibits the reaction [Cadmium Chloride results in decreased expression of CHRM3 mRNA] (PMID 27389774)
- Quercetin inhibits the reaction [Cadmium Chloride results in decreased expression of CHRM4 mRNA] (PMID 27389774)
- Quercetin inhibits the reaction [Cadmium Chloride results in decreased expression of CHRM5 mRNA] (PMID 27389774)
- Quercetin inhibits the reaction [Fructose results in increased phosphorylation of CHUK protein] (PMID 24491314)
- Quercetin inhibits the reaction [Streptozocin results in increased expression of CHUK protein] (PMID 16177186)
- Quercetin inhibits the reaction [Isoproterenol results in increased secretion of CKM protein] (PMID 27527349)
- Quercetin inhibits the reaction [Indomethacin results in decreased expression of CLDN1 mRNA] (PMID 33276066)
- Quercetin inhibits the reaction [Indomethacin results in decreased expression of CLDN1 protein] (PMID 33276066)
- Quercetin inhibits the reaction [Oxygen deficiency results in increased expression of CLSPN mRNA] (PMID 26476374)
- [Warfarin co-treated with Vitamin K co-treated with Quercetin] results in increased expression of CNN1 mRNA (PMID 23117658)
- 2-(2-amino-3-methoxyphenyl)-4H-1-benzopyran-4-one inhibits the reaction [Quercetin results in increased expression of COL1A1 mRNA] (PMID 26053266)
- 4-(4-fluorophenyl)-2-(4-hydroxyphenyl)-5-(4-pyridyl)imidazole inhibits the reaction [Quercetin results in increased expression of COL1A1 mRNA] (PMID 26053266)
- Quercetin analog inhibits the reaction [sodium arsenite results in increased expression of COL1A1 mRNA] (PMID 20371363)
- Quercetin inhibits the reaction [TGFB1 protein results in increased expression of COL1A1 mRNA] (PMID 12580099)
- Quercetin inhibits the reaction [[Warfarin co-treated with Vitamin K] results in increased expression of COL1A1 mRNA] (PMID 23117658)
- Quercetin inhibits the reaction [Warfarin results in increased expression of COL1A1 mRNA] (PMID 23223575)
- Quercetin inhibits the reaction [TGFB1 protein results in increased expression of COL1A2 mRNA] (PMID 19474275)
- Quercetin inhibits the reaction [Estradiol results in increased activity of COMT protein] (PMID 20600213)
- Quercetin inhibits the reaction [aluminum lactate results in decreased expression of COX1 mRNA] (PMID 26493151)
- Quercetin inhibits the reaction [aluminum lactate results in decreased expression of COX1 protein] (PMID 26493151)
- Quercetin inhibits the reaction [Atorvastatin affects the expression of COX1 mRNA] (PMID 21775390)
- Quercetin inhibits the reaction [aluminum lactate results in decreased expression of COX3 mRNA] (PMID 26493151)
- Quercetin inhibits the reaction [aluminum lactate results in decreased expression of COX4 mRNA] (PMID 26493151)
- Quercetin inhibits the reaction [aluminum lactate results in decreased expression of COX5A mRNA] (PMID 26493151)
- Quercetin inhibits the reaction [aluminum lactate results in decreased expression of COX5B mRNA] (PMID 26493151)
- Quercetin inhibits the reaction [Dietary Fats results in decreased expression of CPT1A mRNA] (PMID 30372826)
- Quercetin inhibits the reaction [Cadmium Chloride results in decreased phosphorylation of CREB1 protein] (PMID 37460789)
- Quercetin inhibits the reaction [Air Pollutants, Occupational results in decreased expression of CREBBP mRNA] (PMID 37467934)
- Quercetin inhibits the reaction [aluminum lactate results in decreased activity of CS protein] (PMID 26493151)
- Quercetin inhibits the reaction [Warfarin results in increased expression of and affects the localization of CTNNB1 protein] (PMID 23117658)
- Quercetin promotes the reaction [Dexamethasone results in decreased expression of CTNNB1 mRNA] (PMID 20501703)
- Quercetin promotes the reaction [Dexamethasone results in decreased expression of CTNNB1 protein] (PMID 20501703)
- Quercetin inhibits the reaction [Oxygen deficiency results in increased expression of CXCL2 mRNA] (PMID 26476374)
- Quercetin inhibits the reaction [Oxygen deficiency results in increased expression of CXCR4 mRNA] (PMID 26476374)
- Quercetin inhibits the reaction [Oxygen deficiency results in increased expression of CXCR4 protein] (PMID 26476374)
- Quercetin affects the reaction [Dehydroepiandrosterone results in increased expression of CYBA protein] (PMID 27634381)
- Quercetin inhibits the reaction [Dehydroepiandrosterone results in increased expression of CYBA mRNA] (PMID 27634381)
- Quercetin inhibits the reaction [1-Methyl-4-phenylpyridinium affects the localization of CYCS protein] (PMID 19466539)
- Quercetin inhibits the reaction [Cadmium results in increased expression of CYCS mRNA] (PMID 36052148)
- Quercetin inhibits the reaction [Cadmium results in increased expression of CYCS protein] (PMID 36052148)
- Quercetin inhibits the reaction [cypermethrin results in increased expression of CYCS protein] (PMID 35876585)
- Quercetin inhibits the reaction [Levetiracetam results in increased expression of CYCS protein] (PMID 37098359)
- Quercetin inhibits the reaction [[Atrazine co-treated with Bucladesine] results in increased expression of CYP11A1 mRNA] (PMID 23200735)
- Quercetin inhibits the reaction [Atrazine results in increased expression of CYP11A1 mRNA] (PMID 22372587, 23200735)
- Quercetin inhibits the reaction [FSHB protein promotes the reaction [Atrazine results in increased expression of CYP11A1 mRNA]] (PMID 22372587)
- Quercetin inhibits the reaction [[Atrazine co-treated with Bucladesine] results in increased expression of CYP17A1 mRNA] (PMID 23200735)
- Quercetin inhibits the reaction [Atrazine results in decreased expression of CYP17A1 mRNA] (PMID 29710542)
- Quercetin inhibits the reaction [Atrazine results in increased expression of CYP17A1 mRNA] (PMID 23200735)
- Quercetin inhibits the reaction [Doxorubicin results in decreased expression of CYP19A1 mRNA] (PMID 32810592)
- Quercetin inhibits the reaction [beta-Naphthoflavone results in increased activity of CYP1A1 protein] (PMID 12628514)
- Quercetin inhibits the reaction [CYP1A2 results in increased activity of 2-amino-3-methylimidazo(4,5-f)quinoline] (PMID 11752233)
- Quercetin results in increased expression of and results in increased activity of CYP1A2 protein (PMID 18421621)
- Quercetin inhibits the reaction [CYP2E1 protein results in increased reduction of Tirapazamine] (PMID 7710944)
- Quercetin inhibits the reaction [INS1 protein results in decreased expression of CYP2E1 mRNA] (PMID 11306697)
